Text mining of the figure suggests these Homo sapiens genes: NLRP1, NLRP3, NLRC4, AIM2, GSDMD, CASP1, IL1B

Caption: Canonical and non-canonical inflammasomes.Notes: Canonical inflammasomes assemble downstream of cytosolic PRRs including NLRP1, NLRP3, NLRC4, AIM2, and pyrin and control the activation of caspase-1. The ASC adaptor forms multimeric filaments and amplifies the response. The non-canonical inflammasomes are activated by cytosolic LPS and result in caspase-4 and -5 (homologs of mouse caspase-11) activation. All these inflammatory caspases cleave GSDMD which then forms cytolytic pores leading to pyroptosis. In addition, caspase-1 controls the maturation of cytosolic pro-cytokines.Abbreviations: PRRs, pattern recognition receptors; ASC, apoptosis-associated speck-like protein containing a CARD domain; LPS, lipopolysaccharide; GSDMD, gasdermin-D; h, human; m, mouse.
Paper: Spotlight on the NLRP3 inflammasome pathway. Marine Groslambert, et al. J Inflamm Res. 2018;11:359-374. PMC6161739, F1
Pathway figure: Canonical and non-canonical inflammasomes.Notes: Canonical inflammasomes assemble downstream of cytosolic PRRs including NLRP1, NLRP3, NLRC4, AIM2, and pyrin and control the activation of caspase-1
